Possible Homo sapiens genes, matched automatically to the figure's text: AHR, STING1, CGAS

Caption: Potential protective role of cGAS-STING signaling pathway in intestinal homeostasis
Paper: cGAS-STING pathway as a promising target for digestive diseases: insights from natural plant products. Dan Long, et al. Front Nutr. 2025;12(NA). PMC12226309, F3
Pathway figure: cGAS-STING pathway as a promising target for digestive diseases: insights from natural plant products
